MNXR145884: Phenylacetate-CoA ligase (indoleacetate)

Reaction: diphosphate (MNXM11) + AMP (MNXM728294) + S-2-(indol-3-yl)acetyl-CoA (MNXM735464) = (indol-3-yl)acetate (MNXM383) + ATP (MNXM3) + CoA (MNXM727276)
Not balanced or not checked.
Compounds:
- diphosphate (MNXM11; chebi:33019), HO7P2, charge -3, SMILES [H]OP(=O)([O-])OP(=O)([O-])[O-]
- AMP (MNXM728294; chebi:456215), C10H12N5O7P, charge -2, SMILES NC1=NC=NC2=C1N=CN2[C@@H]1O[C@H](COP(=O)([O-])[O-])[C@@H](O)[C@H]1O
- S-2-(indol-3-yl)acetyl-CoA (MNXM735464; biggM:indaccoa)
- (indol-3-yl)acetate (MNXM383; chebi:30854), C10H8NO2, charge -1, SMILES O=C([O-])CC1=CNC2=C1C=CC=C2
- ATP (MNXM3; chebi:30616), C10H12N5O13P3, charge -4, SMILES NC1=NC=NC2=C1N=CN2[C@@H]1O[C@H](COP(=O)([O-])OP(=O)([O-])OP(=O)([O-])[O-])[C@@H](O)[C@H]1O
- CoA (MNXM727276; chebi:57287), C21H32N7O16P3S, charge -4, SMILES CC(C)(COP(=O)([O-])OP(=O)([O-])OC[C@H]1O[C@@H](N2C=NC3=C2N=CN=C3N)[C@H](O)[C@@H]1OP(=O)([O-])[O-])[C@@H](O)C(=O)NCCC(=O)NCCS

The same reaction in each source database:
- BiGG PACCOAL3 (Phenylacetate-CoA ligase (indoleacetate)): AMP C10H12N5O7P + Diphosphate + S-2-(indol-3-yl)acetyl-CoA = ATP C10H12N5O13P3 + Coenzyme A + Indole 3 acetate C10H8NO2
